Decreased, Triiodothyronine (T3) leads to Reduced, Anterior swim bladder inflation
Key event relationship 1035, AOP-Wiki
Upstream event: Decreased, Triiodothyronine (T3)
Downstream event: Reduced, Anterior swim bladder inflation

Taxa (evidence): zebrafish (moderate), fathead minnow (high)
Life stages: Larvae (high)
Sex: Unspecific (moderate)

Part of:
- Deiodinase 2 inhibition leading to increased mortality via reduced anterior swim bladder inflation (AOP 156)
- Deiodinase 1 inhibition leading to increased mortality via reduced anterior swim bladder inflation (AOP 158)
- Thyroperoxidase inhibition leading to increased mortality via reduced anterior swim bladder inflation (AOP 159)

Description:
Thyroid hormones are known to be involved in development, especially in metamorphosis in amphibians and in embryonic-to-larval transition and larval-to-juvenile transition, including anterior chamber inflation in fish. Reduced T3 levels prohibit local TH action in the target tissues. Since swim bladder development and/or inflation is regulated by thyroid hormones, this results in impaired anterior chamber inflation.

Weight of evidence:
There is convincing evidence that decreased T3 levels result in impaired anterior chamber inflation, but the underlying mechanisms are not completely understood. A very convincing linear quantitative relationship between reduced T3 levels and reduced anterior chamber volume was shown in zebrafish across exposure to a limited set of three compounds. Therefore the evidence supporting this KER can be considered moderate.

Biological plausibility:
Thyroid hormones are known to be involved in development, especially in metamorphosis in amphibians and in embryonic-to-larval transition (Liu and Chan, 2002) and larval-to-juvenile transition (Brown et al., 1997) in fish. Inflation of the anterior swim bladder chamber is part of the larval-to-juvenile transition in fish, together with the development of adult fins and fin rays, ossification of the axial skeleton, formation of an adult pigmentation pattern, scale formation, maturation and remodelling of organs including the lateral line, nervous system, gut and kidneys (Brown, 1997; Liu and Chan, 2002; McMenamin and Parichy, 2013).

Empirical evidence:
Dedicated studies with two different experimental setups have been conducted to investigate the link between reduced T3 levels and reduced anterior chamber inflation:
1. Studies applying larval exposures initiated after posterior chamber inflation
- In a study in which larval fathead minnows (Pimephales promelas) were exposed to the thyroid peroxidase inhibitor 2-mercaptobenzothiazole (MBT), T3 concentrations measured at 14dpf were reduced at the same concentration (1 mg/L) that significantly reduced anterior swim bladder inflation at the same time-point (Nelson et al. 2016).
- In the study of Cavallin et al. (2017) fathead minnow larvae were exposed to IOP, a model iodothyronine deiodinase inhibitor that is assumed to inhibit all three deiodinase enzymes (DIO1,2,3). The authors observed pronounced decreases of whole-body T3 concentrations and increases of whole-body T4 concentrations, together with impaired inflation of the anterior swim bladder chamber. More specifically, inflation was delayed and the size of the swim bladder chamber was reduced until the end of the exposure experiment.
Since exposures were started after inflation of the posterior chamber, these studies show that DIO inhibition can directly affect anterior chamber inflation.
2. Studies applying continuous exposure initiated immediately after fertilization and thus including both posterior and anterior chamber inflation
- In the study of Stinckens et al. (2020) exposure concentrations were chosen where the posterior chamber inflates. A strong correlation between reduced T3 levels and reduced anterior chamber inflation was observed in zebrafish exposed to iopanoic acid, a deiodinase inhibitor, as well as methimazole and propylthiouracil, both thyroperoxidase inhibitors, from fertilization until the age of 32 days. Anterior chamber inflation was delayed and a number of larvae did not manage to inflate the anterior chamber by the end of the 32 day exposure period. Additionally, exposed fish that had inflated the swim bladder had reduced anterior chamber sizes.

Uncertainties and inconsistencies:
- Since in fish early life stages THs are typically measured on a whole-body level, it is currently uncertain whether TH levels changes occur at the serum and/or tissue level.
- The mechanism underlying the link between reduced T3 and reduced anterior chamber inflation remains unclear, but several hypotheses exist (Stinckens et al., 2020). For example, altered gas distribution between chambers could be the result of impaired development of smooth muscle fibers, delayed and/or impaired evagination of the anterior chamber, impaired anterior budding through altered Wnt and hedgehog signalling, etc. Reinwald et al. (2021) showed that T3 and propylthiouracil treatment of zebrafish embryos altered expression of genes involved in muscle contraction and functioning in an opposing fashion. The authors suggested impaired muscle function as an additional key event between decreased T3 levels and reduced swim bladder inflation.
- Increased T3 levels also seem to result in reduced swim bladder inflation. For example, Li et al. (2011) reported impairment of swim bladder inflation in Chinese rare minnows (Gobiocypris rarus) exposed to exogenous T3.

Quantitative understanding:
Stinckens et al. (2020, supplementary information) established a very convincing linear quantitative relationship between reduced T3 levels and reduced anterior chamber volume (measured as surface in 2D images) in 32 day old zebrafish across three compound exposures. This includes methimazole and propylthiouracil, two inhibitors of TH synthesis on the one hand, and iopanoic acid, a deiodinase inhibitor, on the other hand.

Taxonomic applicability:
Taxonomic: Teleost fish can be divided in two groups according to swim bladder morphology: physoclistous (e.g., yellow perch, sea bass, striped bass, medaka) and physostomous (e.g., zebrafish and fathead minnow). Physostomous fish retain a duct between the digestive tract and the swim bladder during adulthood allowing them to gulp air at the surface to fill the swim bladder. In contrast, in physoclistous fish, once initial inflation by gulping atmospheric air at the water surface has occurred, the swim bladder is closed off from the digestive tract and swim bladder volume is regulated by gas secretion into the swim bladder (Woolley and Qin, 2010). The evidence for impaired inflation of the anterior chamber of the swim bladder currently comes from work on zebrafish and fathead minnow (Stinckens et al., 2016; Nelson et al., 2016; Cavallin et al., 2017; Godfrey et al., 2017; Stinckens et al., 2020). While zebrafish and fathead minnows are physostomous fish with a two-chambered swim bladder, the Japanese rice fish or medaka (Oryzias latipes) is a physoclistous fish with a single chambered swim bladder that inflates during early development. This KER is not applicable to such fish species. Therefore, the current key event is plausibly applicable to physostomous fish in general.
Life stage: The anterior chamber inflates during a specific developmental time frame. In zebrafish, the anterior chamber inflates around 21 days post fertilization (dpf) which is during the larval stage. In the fathead minnow, the anterior chamber inflates around 14 dpf, also during the larval stage. Therefore this KER is only applicable to the larval life stage.
Sex: This KER plausibly applicable to both sexes. Sex differences are not often investigated in tests using early life stages of fish. For zebrafish and fathead minnow, it is currently unclear whether sex-related differences are important in determining the magnitude of the changes in this KER. Different fish species have different sex determination and differentiation strategies. Zebrafish do not have identifiable heteromorphic sex chromosomes and sex is determined by multiple genes and influenced by the environment (Nagabhushana and Mishra, 2016). Zebrafish are undifferentiated gonochorists since both sexes initially develop an immature ovary (Maack and Segner, 2003). Immature ovary development progresses until approximately the onset of the third week. Later, in female fish immature ovaries continue to develop further, while male fish undergo transformation of ovaries into testes. Final transformation into testes varies among male individuals, however finishes usually around 6 weeks post fertilization. Since the anterior chamber inflates around 21 days post fertilization in zebrafish, sex differences are expected to play a minor role. Fathead minnow gonad differentiation also occurs during larval development. Fathead minnows utilize a XY sex determination strategy and markers can be used to genotype sex in life stages where the sex is not yet clearly defined morphologically (Olmstead et al., 2011). Ovarian differentiation starts at 10 dph followed by rapid development (Van Aerle et al., 2004). At 25 dph germ cells of all stages up to the primary oocytes stage were present and at 120 dph, vitellogenic oocytes were present. The germ cells (spermatogonia) of the developing testes only entered meiosis around 90–120 dph. Mature testes with spermatozoa are present around 150 dph. Since the anterior chamber inflates around 14 days post fertilization (9 dph) in fathead minnows, sex differences are expected to play a minor role in the current KER.

References:
Brown, D.D., 1997. The role of thyroid hormone in zebrafish and axolotl development. Proceedings of the National Academy of Sciences of the United States of America 94, 13011-13016.
Cavallin, J.E., Ankley, G.T., Blackwell, B.R., Blanksma, C.A., Fay, K.A., Jensen, K.M., Kahl, M.D., Knapen, D., Kosian, P.A., Poole, S.T., Randolph, E.C., Schroeder, A.L., Vergauwen, L., Villeneuve, D.L., 2017. Impaired swim bladder inflation in early life stage fathead minnows exposed to a deiodinase inhibitor, iopanoic acid. Environmental Toxicology and Chemistry 36, 2942-2952.
Godfrey, A., Hooser, B., Abdelmoneim, A., Horzmann, K.A., Freemanc, J.L., Sepulveda, M.S., 2017. Thyroid disrupting effects of halogenated and next generation chemicals on the swim bladder development of zebrafish. Aquatic Toxicology 193, 228-235.
Li W, Zha J, Yang L, Li Z, Wang Z. Regulation of thyroid hormone related genes mRNA expression by exogenous T₃ in larvae and adult Chinese rare minnow (Gobiocypris rarus). Environ Toxicol Pharmacol. 2011 Jan;31(1):189-97. doi: 10.1016/j.etap.2010.10.007.
Liu, Y.W., Chan, W.K., 2002. Thyroid hormones are important for embryonic to larval transitory phase in zebrafish. Differentiation 70, 36-45.
McMenamin, S.K., Parichy, D.M., 2013. Metamorphosis in Teleosts. Animal Metamorphosis 103, 127-165.
Nagabhushana A, Mishra RK. 2016. Finding clues to the riddle of sex determination in zebrafish. Journal of Biosciences. 41(1):145-155.
Nelson KR, Schroeder AL, Ankley GT, Blackwell BR, Blanksma C, Degitz SJ, Flynn KM, Jensen KM, Johnson RD, Kahl MD, Knapen D, Kosian PA, Milsk RY, Randolph EC,Saari T, Stinckens E, Vergauwen L, Villeneuve DL. Impaired anterior swim bladder inflation following exposure to the thyroid peroxidase inhibitor 2-mercaptobenzothiazole part I: Fathead minnow. Aquat Toxicol. 2016 Apr;173:192-203. doi: 10.1016/j.aquatox.2015.12.024.
Olmstead AW, Villeneuve DL, Ankley GT, Cavallin JE, Lindberg-Livingston A, Wehmas LC, Degitz SJ. 2011. A method for the determination of genetic sex in the fathead minnow, pimephales promelas, to support testing of endocrine-active chemicals. Environmental Science & Technology. 45(7):3090-3095.
Reinwald H, Konig A, Ayobahan SU, Alvincz J, Sipos L, Gockener B, Bohle G, Shomroni O, Hollert H, Salinas G et al. 2021. Toxicogenomic fin(ger)prints for thyroid disruption aop refinement and biomarker identification in zebrafish embryos. Science of the Total Environment. 760.
Stinckens, E., Vergauwen, L., Blackwell, B.R., Anldey, G.T., Villeneuve, D.L., Knapen, D., 2020. Effect of Thyroperoxidase and Deiodinase Inhibition on Anterior Swim Bladder Inflation in the Zebrafish. Environmental Science & Technology 54, 6213-6223.
Stinckens, E., Vergauwen, L., Schroeder, A., Maho, W., Blackwell, B., Witters, H., Blust, R., Ankley, G., Covaci, A., Villeneuve, D., Knapen, D., 2016. Impaired anterior swim bladder inflation following exposure to the thyroid peroxidase inhibitor 2-mercaptobenzothiazole part II: Zebrafish. Aquatic Toxicology 173, 204-217.
Uchida, D., Yamashita, M., Kitano, T., Iguchi, T., 2002. Oocyte apoptosis during the transition from ovary-like tissue to testes during sex differentiation of juvenile zebrafish. Journal of Experimental Biology 205, 711-718.
van Aerle R, Runnalls TJ, Tyler CR. 2004. Ontogeny of gonadal sex development relative to growth in fathead minnow. Journal of Fish Biology. 64(2):355-369.Zeng FX, Sherry JP, Bols NC. 2016. Evaluating the toxic potential of benzothiazoles with the rainbow trout cell lines, rtgill-w1 and rtl-w1. Chemosphere. 155:308-318.